Relations of Homo sapiens PPP1R42 in Comparative Toxicogenomics Database, through Pathway Commons

PPP1R42 is affected by 4,4'-sulfonyldiphenol [PMID 31601247]; S-(1,2-dichlorovinyl)-L-cysteine [PMID 35811015]; arsenite(3-) [PMID 23974009]; atrazine [PMID 22378314].